Organism: Staphylococcus aureus (strain USA300)

Sub-pathway: (S)-dihydroorotate from bicarbonate
Step 1 of 3: Carbamoyl phosphate synthase large chain, gene carB (SAUSA300_1096), UniProt Q2FHN5, EC 6.3.4.16, 6.3.5.5
  hydrogencarbonate + L-glutamine + 2 ATP + H2O = carbamoyl phosphate + L-glutamate + 2 ADP + phosphate + 2 H(+) [RHEA:18633]
  hydrogencarbonate + NH4(+) + 2 ATP = carbamoyl phosphate + 2 ADP + phosphate + 2 H(+) [RHEA:18029]
  Cofactors: Mg(2+), Mn(2+)
  Evidence for the pathway: by sequence model
Step 2 of 3: Aspartate carbamoyltransferase catalytic subunit, gene pyrB (SAUSA300_1093), UniProt Q2FHN8, EC 2.1.3.2
  carbamoyl phosphate + L-aspartate = N-carbamoyl-L-aspartate + phosphate + H(+) [RHEA:20013]
  Function: Catalyzes the condensation of carbamoyl phosphate and aspartate to form carbamoyl aspartate and inorganic phosphate, the committed step in the de novo pyrimidine nucleotide biosynthesis pathway.
  Evidence for the pathway: by sequence model

Sub-pathway: UMP from orotate
Step 2 of 2: Orotidine 5'-phosphate decarboxylase, gene pyrF (SAUSA300_1097), UniProt Q2FHN4, EC 4.1.1.23
  orotidine 5'-phosphate + H(+) = UMP + CO2 [RHEA:11596]
  Evidence for the pathway: by sequence model

Pathway: UMP biosynthesis via de novo pathway (pyrimidine metabolism) in Staphylococcus aureus (strain USA300).
